Relations of Homo sapiens KCNS3 in HumanCyc, through Pathway Commons
Pathway Commons derived these pairs by rule from the database's reactions. Any PMIDs belong to those reactions, and may not test the pair.

KCNS3 catalyses a step that follows the step catalysed by SLC24A1.
KCNS3 catalyses a step that precedes the step catalysed by SLC24A1.
KCNS3 controls transport of the chemical potassium(1+) [PMID 9023774, 9230439, 9452476, 9831708, 10025409, 10219239 and 51 more].